The graphical user interface and output of ZDOG
ZDOG: zooming in on dominating genes with mutations in cancer pathways. Rudi Alberts, et al. BMC Bioinformatics. 2019;20:740. PMC6937862, F2

The graphical user interface and output of ZDOG. a. The interface window, where the user can select which mutation types and datasets available in either COSMIC or TCGA are used for analysis (left). The loaded pathway will be annotated with mutations and displayed. Mutated genes are colored red, blue or grey depending on whether they are oncogenes, tumor-suppressors or neither. Unmutated genes are not colored. By clicking the “calculate dominator tree” button, the user can examine the extent to which mutations in a gene will affect downstream protein components and signaling processes in the pathway under the dominator tree model. b. Dominator tree for the PI3K/Akt signaling pathway, with CSF1 chosen as root. The genes are colored in terms of their mutation frequencies in the COSMIC breast cancer dataset. Protein complexes are represented by a box. Four additional dark arrows are used to highlight the key genes discussed in the case study

Candidate Homo sapiens genes, from OCR of the figure and alias matching: GRB2, CSF1, SOS1, HRAS, TLR2, IGH, SYK, THEM4, GSK3B, PIK3CA, PDPK1, CD19, CSF3, CSF3R, AKT3, CDKN1B, HLA-DRB1, ITGA11, FOXO3, LAMC3, PTK2, PIK3R6, ITGB1, PTEN, CRTC2, YWHAQ, MAGI1, PHLPP2, BAD, MTCP1, LPAR6, CASP9, TSC1, MLST8, TSC2, RHEB, IRS1, MTOR, EIF4EBP1, RPTOR, RAF1, EIF4E, PRKCA, C8orf44-SGK3, RPS6KB1, PKN3, RPS6, EIF4B, BRCA1, CDK2, NOS3, MDM2, CHUK, CREB3, NR4A1, CCND1, BCL2L1, BCL2, GYS1, MYC, TP53, NFKB1, MCL1, RXRA, MYB, BCL2L11, RBL2, PCK1, FASLG
